EC 2.4.1.207: xyloglucan:xyloglucosyl transferase (BRENDA) (part 12 of 15)
Reaction: breaks a beta-(1->4) bond in the backbone of a xyloglucan and transfers the xyloglucanyl segment on to O-4 of the non-reducing terminal glucose residue of an acceptor, which can be a xyloglucan or an oligosaccharide of xyloglucan

Temperature range:
- the enzyme also operates efficiently at 0 °C, where it shows almost 40% of the activity observed at 30°C; Hordeum vulgare [Hrmova 2007]
- 10-50 °C (about 20% of maximal activity at 10°C and 50°C, about 50% of maximal activity at 20°C and 48°C, temperature-profile); Brassica oleracea var. botrytis [Henriksson 2003]
- 15-55 °C (temperature-profile, about 20% of maximal activity at 15°C and 55°C); Populus tremula x Populus tremuloides [Kallas 2005]
- 18-26 °C (recombinant TCH4 protein, more active at lower temperatures, at or below 18°C, less active at higher temperatures, above 26°C); Arabidopsis thaliana [Purugganan 1997]
- 20-50 °C (over 40% of maximal activity within this range, recombinant enzyme, profile overview); Fragaria chiloensis [Morales-Quintana 2020]
- 45 °C (isoenzymes EXGT and Meri-5 retain approximately 80% of maximum activity); Arabidopsis thaliana [Campbell 1999]
- 45 °C (isoenzymes TCH4 and XTR9 activities are reduced by 55-60%); Arabidopsis thaliana [Campbell 1999]
- 5 °C (all 4 isoenzymes are markedly cold-tolerant retaining activity at 5°C); Arabidopsis thaliana [Campbell 1999]

pI:
- at least 4 isozymes, development of a sensitive method for activity detection of isozymes in native isoelectric focusing gels, overview; Allium ampeloprasum, Cucumis sativus [Farkas 2005]
- comparison with 10 other XTH genes from Populus tomentosa, overview; Populus tomentosa [Jiang 2020]
- 4.1 (isoelectric focusing); Equisetum fluviatile [Simmons 2015]
- 4.4-9.6 (at least 5 isozymes in cotyledons and leaves, development of a sensitive method for activity detection of isozymes in native isoelectric focusing gels, overview); Tropaeolum majus [Farkas 2005]
- 4.6 (calculated from amino acid sequence); Actinidia eriantha [Atkinson 2009]
- 4.68-9.04 (XTH1-24, sequence calculation); Ananas comosus [Li 2019]
- 4.69-9.53 (XTH1-24, sequence calculation); Ananas comosus [Li 2019]
- 4.7 (calculated from amino acid sequence); Malus domestica [Atkinson 2009]
- 4.8 (calculated from amino acid sequence); Malus domestica [Atkinson 2009]
- 4.8 (native isoelectric focusing); Daucus carota [Farkas 2005]
- 4.9 (calculated from amino acid sequence); Actinidia hemsleyana [Atkinson 2009]
- 5.3 (calculated from amino acid sequence); Actinidia eriantha [Atkinson 2009]
- 5.36 (sequence calculation); Diospyros kaki [Han 2015a]
- 5.46 (sequence calculation); Fragaria vesca [Witasari 2019]
- 5.48 (sequence calculation); Diospyros kaki [Han 2016a]
- 5.77 (calculated pI-value); Dimocarpus longan [Feng 2008]
- 5.9 (calculated from amino acid sequence); Malus domestica [Atkinson 2009]
- 5.96 (calculated pI-value); Dimocarpus longan [Feng 2008]
- 6.1 (calculated from amino acid sequence); Actinidia deliciosa [Atkinson 2009]
- 6.3 (major enzyme form XET(6.3), isoelectric focusing); Tropaeolum majus [Stratilova 2010]
- 6.32 (sequence calculation); Diospyros kaki [Han 2016a]
- 6.37 (calculated pI-value); Dimocarpus longan [Feng 2008]
- 6.4 (calculated from amino acid sequence); Actinidia deliciosa [Atkinson 2009]
- 6.45 (sequence calculation); Diospyros kaki [Han 2015a]
- 6.6 (about, isozymes sXET and eXET, isoelectric focusing); Tropaeolum majus [Sulova 2003b]
- 6.7 (calculated from amino acid sequence); Actinidia deliciosa [Atkinson 2009]
- 6.7 (isoelectric focusing); Hordeum vulgare [Hrmova 2009]
- 6.8 (calculated from amino acid sequence); Malus domestica [Atkinson 2009]
- 6.9 (calculated from amino acid sequence); Malus domestica [Atkinson 2009]
- 7.1 (native isoelectric focusing); Pisum sativum [Farkas 2005]
- 7.5 (calculated from amino acid sequence); Actinidia deliciosa [Atkinson 2009]
- 7.58 (sequence calculation); Sinopodophyllum hexandrum [Dogra 2016]
- 7.7 (calculated from amino acid sequence); Malus domestica [Atkinson 2009]
- 8 (calculated from amino acid sequence); Actinidia deliciosa, Actinidia chinensis [Atkinson 2009]
- 8.19 (PtoXTH27, sequence calculation); Populus tomentosa [Jiang 2020]
- 8.2 (calculated from amino acid sequence); Malus domestica [Atkinson 2009]
- 8.3 (calculated from amino acid sequence); Actinidia deliciosa, Malus domestica [Atkinson 2009]
- 8.47 (PtoXTH34, sequence calculation); Populus tomentosa [Jiang 2020]
- 8.5 (2D-SDS-PAGE); Cicer arietinum [Jimenez 2006]
- 8.5 (isoelectric focusing); Hordeum vulgare [Hrmova 2007]
- 8.66 (sequence calculation); Diospyros kaki [Han 2015a, Han 2015b]
- 8.7 (calculated from amino acid sequence); Actinidia chinensis [Atkinson 2009]
- 8.94 (sequence calculation); Diospyros kaki [Han 2015a]
- 9.2 (calculated from amino acid sequence); Actinidia deliciosa, Malus domestica [Atkinson 2009]
- 9.28 (sequence calculation); Diospyros kaki [Han 2015a, Han 2015b]
- 9.4 (calculated from amino acid sequence); Actinidia eriantha [Atkinson 2009]
- 9.4 (native isoelectric focusing); Piper sp., Lactuca sativa ssp. capitata [Farkas 2005]
- 9.8 (calculated from amino acid sequence); Malus domestica [Atkinson 2009]

pH stability:
- 3.5-4 (at pH 3.5-4.0 no degradation is observed); Populus tremula x Populus tremuloides [Bollok 2005]
- 5-7 (the enzyme is 100% stable for 24 h in the pH range 5-7 at room temperature, but at pH values below and above this range 50-75% of the activity is lost); Betula pendula [Toikkanen 2007]

Thermal stability:
- boiling inactivates; Pisum sativum [Fry 1992]
- inactivation within 10 min at 100°C; Pinus radiata [Morales-Quintana 2019]
- isoenzymes are heat-labile, none of the isoenzymes is particularly cold-tolerant; Vigna radiata var. radiata, Brassica oleracea [Steele 2000]
- 37 °C (isozyme XTH14 shows high activity at 37°C, and at least 80% of this activity is maintained down to 20°C. At 4°C the protein still displays more than 60% of ist activity at 37°C. The activity abruptly decreases to about 30% at 0°C. Isozyme XTH26 shows high activity at 37°C, and at least 50% of this activity is maintained down to 20°C. At 4°C the protein still displays more than 30% of ist activity at 37°C, while the activity abruptly decreases to about 15% at 0°C); Arabidopsis thaliana [Maris 2009]
- 38-50 °C (the activity of XETs from nasturtium seeds is stable at 40°C during 2 h (at 38°C during 8 h), but it is completely lost at 50°C); Tropaeolum majus [Stratilova 2010]
- 44 °C (TCH4 protein: undetectable activity, more heat-sensitive than the total XET activity); Arabidopsis thaliana [Purugganan 1997]
- 5 °C (all 4 isoenzymes are markedly cold-tolerant retaining activity at 5°C); Arabidopsis thaliana [Campbell 1999]
- 52.3 °C (unfolding temperature for the recombinant N93S mutant enzyme, slight protection by 20% glycerol or sucrose, 0.5 M urea, or NaCl at 350 mM, further destabilization by NaCl at 1 M); Populus tremula x Populus tremuloides [Kallas 2005]
- 52.9 °C (unfolding temperature for the recombinant wild-type enzyme, slight protection by 20% glycerol or sucrose, 0.5 M urea, or NaCl at 350 mM, further destabilization by NaCl at 1 M); Populus tremula x Populus tremuloides [Kallas 2005]
- 95 °C (about 25% of isozyme XET6 activity survives incubation at 95°C for 1 min); Hordeum vulgare [Hrmova 2009]

Stability:
- 0.1 mM final concentration spermine stabilizes; Tropaeolum majus [Sulova 1995]
- about 30% activity is lost during one freeze-thaw cycle; Brassica oleracea var. botrytis [Henriksson 2003]
- activity is lost after partial purification and desalting, ascorbic acid and 2-mercaptoethanol cannot prevent the loss, activity can be restored by addition of a wide variety of inorganic and organic salts; Brassica oleracea [Takeda 2004]
- addition of bovine serum albumin does not affect enzyme activity or stability; Populus tremula x Populus tremuloides [Saura-Valls 2006]
- loss of activity if frozen and stored at -80°C; Actinidia deliciosa [Schröder 1998]
- progressive purification destabilizes XET activity, 10% glycerol stabilizes; Vigna radiata var. radiata, Brassica oleracea [Steele 1999]
- repeated cycles of freezing and thawing reduce its activity to around 10%; Hordeum vulgare [Hrmova 2009]

Storage:
- -20°C or -80°C, activity declines gradually; Hordeum vulgare [Hrmova 2009]
- -20°C, 100 mM succinate or ammonium acetate buffers at pH 6.0 containing 5 mM calcium chloride, 1 year, no loss of activity; Hordeum vulgare [Hrmova 2007]
- -80°C, partially purified XET, ConA-eluate stage, 4 weeks, stable; Actinidia deliciosa [Schröder 1998]
- -80°C, purified XET, loss of activity; Actinidia deliciosa [Schröder 1998]
- 14°C, 0.1 mg/ml enzyme in 50 mM ammonium acetate, pH 5.5, with 0.5 M ammonium sulfate, complete loss of activity within 3 months; Brassica oleracea var. botrytis [Henriksson 2003]
- 4°C, at least 6 months, without loss of activity; Hordeum vulgare [Vaaje-Kolstad 2010a]
- 4°C, purified XET, 24 h, stable; Actinidia deliciosa [Schröder 1998]

Organic solvents:
- Ethanol (15%, about 3 M, about 50% inhibition of product formation); Brassica oleracea [Fry 1997]
- Glycerol (the addition of 10% (v/v) glycerol has no affect on XET activity after several freeze-thawing cycles); Hordeum vulgare [Hrmova 2007]

Crystal structure:
- 2 different crystal forms; Populus tremula [Johansson 2003]
- active-site loop deletion variant NXG1-DELTAYNIIG in free and product-complexed forms, using 0.2 M sodium formate, 0.1 M Bis Tris propane buffer at pH 6.5, and 20% (w/v) PEG 3350; Tropaeolum majus [Mark 2008]
- homology modeling of structure suggests that key amino acid substitutions Trp-Pro, Gly-Ser and Arg-Leu are responsible for the evolution of HTG’s specificity from the xyloglucan-acting homo-transglycanases; Equisetum fluviatile [Simmons 2015]
- purified recombinant enzyme, free enzyme or in complex with a xyloglucan nonasaccharide XLLG, hanging drop vapour diffusion method, 20°C, 0.002 ml of 10 mg/ml protein in 10 mM HEPES, pH 7.0, mixed with equal volume of a solution containing 1.0 M NaOAc and 0.2 M imidazole, and again mixed with equal volume of reservoir solution containing 0.4 M potassium sodium tartrate, X-ray diffraction structure determination and analysis at 1.8 A resolution, overall structure is a beta-sandwich, molecular modeling; Populus tremula x Populus tremuloides [Johansson 2004]

Cloning:
- 11 members of the XTH gene family are cloned from Populus tomentosa, sequence comparisons and phylogenetic analysis and tree, recombinant expression of PtoXTH27 in Pichia pastoris strain GS115, sugar and osmotolerance analysis of yeast transformants; Populus tomentosa [Jiang 2020]
- 11 members of the XTH gene family are cloned from Populus tomentosa, sequence comparisons and phylogenetic analysis and tree, recombinant expression of PtoXTH34 in Pichia pastoris strain GS115, sugar and osmotolerance analysis of yeast transformants; Populus tomentosa [Jiang 2020]
- 24 XTH genes, HvXTH1-24, sequence comparisons and phylogenetic analysis, the 24 genes are unevenly distributed on the 7 chromosomes, with 10 of them specifically located on chromosome 7H, genetic organization, sequence comparisons and phylogenetic analysis, overview. Four gene pairs (HvXTH6/7, HvXTH17/18, HvXTH19/20, HvXTH21/22) are detected within 100 kb on chromosome 3H and chromosome 7H, which may be the result of tandem duplication; Hordeum vulgare [Fu 2019]
- 3 insect-cell-produced XETs: EXGT, TCH4 and MERI-5; Arabidopsis thaliana [Steele 2001]
- 6 isoforms, AdXET1-6 gene family is cloned, a full-length cDNA, AdXET5, is cloned, sequenced and overexpressed as active XET in Escherichia coli, purified XET is encoded by AdXET6; Actinidia deliciosa [Schröder 1998]
- AtXTH12, DNA and amino acid sequence determination and analysis, expression in Pichia pastoris strain GS115; Arabidopsis thaliana [Maris 2011]
- AtXTH13, DNA and amino acid sequence determination and analysis, expression in Pichia pastoris strain GS115. AtXTH13 cDNA construct is correctly expressed and posttranslationally modified with variable N-linked glycans on one site; Arabidopsis thaliana [Maris 2011]
- AtXTH17, DNA and amino acid sequence determination and analysis, expression in Pichia pastoris strain GS115; Arabidopsis thaliana [Maris 2011]
- AtXTH18, DNA and amino acid sequence determination and analysis, expression in Pichia pastoris strain GS115; Arabidopsis thaliana [Maris 2011]
- AtXTH19, DNA and amino acid sequence determination and analysis, expression in Pichia pastoris strain GS115; Arabidopsis thaliana [Maris 2011]
- AtXTH24 is expressed in baculovirus-infected insect cells; Arabidopsis thaliana [Takeda 2008]
- cloning and expression of TCH4 in Escherichia coli; Arabidopsis thaliana [Purugganan 1997]
- cloning and expression of TCH4, Meri-5, EXGT and XTR9 using the baculovirus/Sf9 insect cell system, XTR9 is sequenced; Arabidopsis thaliana [Campbell 1999]
- cloning and expression of XTR9 using the baculovirus/Sf9 insect cell system, XTR9 is sequenced; Arabidopsis thaliana [Campbell 1999]
- DNA and amino acid sequence determination and analysis, expression in Pichia pastoris resulting in a recombinant enzyme which is more highly mannosylated than the native enzyme without having influence on activity; Brassica oleracea var. botrytis [Henriksson 2003]
- DNA and amino acid sequence determination and analysis, phylogenetic analysis and sequence alignment; Oryza sativa [Yokoyama 2004]
- DNA and amino acid seuence determination and analysis, the poplar genome contains 40 XTH genes, overview; Populus trichocarpa [Xu 2010]
- DNA sequence determination and analysis, functional expression in Pichia pastoris; Populus tremula x Populus tremuloides [Johansson 2004]
- DNA sequence determination and analysis, methanol-induced, functional expression of wild-type and N93S mutant enzymes in Pichia pastoris, the recombinant wild-type enzyme is heterogeneous due to presence of variable N-glycosylation and incomplete cleavage of the alpha-factor secretion signal peptide; Populus tremula x Populus tremuloides [Kallas 2005]
- expressed in Arabidopsis thaliana; Capsicum annuum, Brassica rapa subsp. oleifera [Cho 2006, Shin 2006]
- expressed in Escherichia coli strain BL21 (DE3); Cicer arietinum [Jimenez 2006]
- expressed in Pichia pastoris; Solanum lycopersicum, Populus tremula x Populus tremuloides, Hordeum vulgare [Saladie 2006, Saura-Valls 2006, Gustavsson 2005, Vaaje-Kolstad 2010a, Hrmova 2009]
- expressed in Pichia pastoris strain GS115; Populus tremula x Populus tremuloides, Betula pendula, Tropaeolum majus, Arabidopsis thaliana [Bollok 2005, Toikkanen 2007, Mark 2008, Maris 2009]
- expression in Pichia pastoris; Equisetum fluviatile [Simmons 2015]
- expression in Solanum lycopersicum cv. Money Maker via transfection by Agrobacterium tumefaciens strain C58C1:pGV2260 under control of promoter CaMV-35S. Expression analysis of SlXTH1 tomato gene by real-time quantitative PCR from apical and basal hypocotyls segments of wild-type and transgenic tomato lines, and extensibility of cell walls from apical and basal hypocotyls segments of wild type and transgenic tomato lines; Nicotiana tabacum [Miedes 2011]
- for expression in Pichia pastoris strain GS115; Populus tremula x Populus tremuloides [Piens 2007]
- gene AtXTH18, expression analysis by real-time semiquantitative RT-PCR, overexpression in Arabidopsis thaliana; Arabidopsis thaliana [Miedes 2013]
- gene AtXTH19, expression analysis by real-time semiquantitative RT-PCR, overexpression in Arabidopsis thaliana; Arabidopsis thaliana [Miedes 2013]
- gene AtXTH20, expression analysis by real-time semi-quantitative RT-PCR, overexpression in Arabidopsis thaliana; Arabidopsis thaliana [Miedes 2013]
- gene DcXTH1, DNA and amino acid sequence determination and analysis, genetic structure, sequence comparisons, and quantitative tissse expression analysis by real-time RT-PCR; Dianthus caryophyllus [Harada 2011]
- gene DcXTH2, DNA and amino acid sequence determination and analysis, genetic structure, sequence comparisons, and quantitative tissue expression analysis by real-time RT-PCR; Dianthus caryophyllus [Harada 2011]
- gene DcXTH3, DNA and amino acid sequence determination and analysis, genetic structure, sequence comparisons, and quantitative tissse expression analysis by real-time RT-PCR; Dianthus caryophyllus [Harada 2011]
- gene DkXTH1, DNA and amino acid sequence determination and analysis, sequence comparison of isozymes and phylogenetic analysis, quantitative real-time PCR expression analysis, mature coding region of DkXTH1 is expressed in Escherichia coli strain BL21, recombinant expression of GFP-tagged isozyme lacking the sugnal peptide and of the DkXTH1 signal peptide fused to GFP in onion cells; Diospyros kaki [Han 2015a]
- gene DkXTH2, DNA and amino acid sequence determination and analysis, sequence comparison of isozymes and phylogenetic analysis, quantitative real-time PCR expression analysis, the isozyme is expressed without the N-terminal leader sequence in Escherichia coli strain BL21, recombinant expression of full-length GFP-tagged isozyme in onion cells; Diospyros kaki [Han 2015a]
- gene DkXTH3, DNA and amino acid sequence determination and analysis, phylogenetic analysis, quantitative real-time PCR expression analysis, recombinant expression of His-tagged isozyme in Escherichia coli strain BL21; Diospyros kaki [Han 2015a]
- gene DkXTH4, DNA and amino acid sequence determination and analysis, quantitative real-time PCR expression analysis, sequence comparison of isozymes and phylogenetic analysis, recombinant expression of His-tagged isozyme in Escherichia coli strain BL21; Diospyros kaki [Han 2015a]
- gene DkXTH5, DNA and amino acid sequence determination and analysis, quantitative real-time PCR expression analysis, sequence comparison of isozymes and phylogenetic analysis, recombinant expression of His-tagged isozyme in Escherichia coli strain BL21; Diospyros kaki [Han 2015a]
- gene DXTH1, DNA and amino acid sequence determination and analysis, phylogenetic analysis, quantitative realtime PCR expression analysis. The isozyme encoding DKXTH1 and DKXTH2 genes show different expression patterns during fruit ripening; Diospyros kaki [Zhu 2013]
- gene DXTH2, DNA and amino acid sequence determination and analysis, phylogenetic analysis, quantitative realtime PCR expression analysis. The isozyme encoding DKXTH1 and DKXTH2 genes show different expression patterns during fruit ripening; Diospyros kaki [Zhu 2013]
- gene HvXET3, DNA and amino acid sequence determination and analysis, expression in Pichia pastoris; Hordeum vulgare [Vaaje-Kolstad 2010b]
- gene HvXET4, DNA and amino acid sequence determination and analysis, expression in Pichia pastoris; Hordeum vulgare [Vaaje-Kolstad 2010b]
- gene HvXET6, DNA and amino acid sequence determination and analysis, expression in Pichia pastoris; Hordeum vulgare [Vaaje-Kolstad 2010b]
- gene LeXET2, DNA and amino acid sequence determination and analysis, phylogenetic analysis, isozyme expression analysis by quantitative real-time PCR; Solanum lycopersicum [Munoz-Bertomeu 2013]
- gene MdXTH1, DNA and amino acid sequence determination and analysis, phylogenetic analysis, isozyme expression analysis by quantitative real-time PCR; Malus domestica [Munoz-Bertomeu 2013]
- gene MdXTH10, DNA and amino acid sequence determination and analysis, phylogenetic analysis, isozyme expression analysis by quantitative real-time PCR; Malus domestica [Munoz-Bertomeu 2013]
- gene MdXTH11, DNA and amino acid sequence determination and analysis, phylogenetic analysis, isozyme expression analysis by quantitative real-time PCR; Malus domestica [Munoz-Bertomeu 2013]
- gene MdXTH3, DNA and amino acid sequence determination and analysis, phylogenetic analysis, isozyme expression analysis by quantitative real-time PCR; Malus domestica [Munoz-Bertomeu 2013]
- gene MdXTH4, DNA and amino acid sequence determination and analysis, phylogenetic analysis, isozyme expression analysis by quantitative real-time PCR; Malus domestica [Munoz-Bertomeu 2013]
- gene MdXTH5, DNA and amino acid sequence determination and analysis, phylogenetic analysis, isozyme expression analysis by quantitative real-time PCR; Malus domestica [Munoz-Bertomeu 2013]
- gene MdXTH6, DNA and amino acid sequence determination and analysis, phylogenetic analysis, isozyme expression analysis by quantitative real-time PCR; Malus domestica [Munoz-Bertomeu 2013]
- gene MdXTH7, DNA and amino acid sequence determination and analysis, phylogenetic analysis, isozyme expression analysis by quantitative real-time PCR; Malus domestica [Munoz-Bertomeu 2013]
- gene MdXTH8, DNA and amino acid sequence determination and analysis, phylogenetic analysis, isozyme expression analysis by quantitative real-time PCR; Malus domestica [Munoz-Bertomeu 2013]
- gene MdXTH9, DNA and amino acid sequence determination and analysis, phylogenetic analysis, isozyme expression analysis by quantitative real-time PCR; Malus domestica [Munoz-Bertomeu 2013]
- gene PrXTH1, DNA and amino acid sequence determination and analyyis, phylogenetic analysis, gene PrXTH1 belongs to group I of XTHs. The recombinant purified protein has only transglycosylase activity. Quantitative real time-PCR enzyme expression analysis. Recombinant expression of C-terminally HIs-tagged enzyme in Pichia pastoris strain X-33; Pinus radiata [Valenzuela 2014]
- gene SIXTH12, DNA and amino acid sequence determination and analysis, phylogenetic analysis, isozyme expression analysis by quantitative real-time PCR; Solanum lycopersicum [Munoz-Bertomeu 2013]
- gene SlXET4, DNA and amino acid sequence determination and analysis, phylogenetic analysis, isozyme expression analysis by quantitative real-time PCR; Solanum lycopersicum [Munoz-Bertomeu 2013]
- gene SlXTH1, DNA and amino acid sequence determination and analysis, phylogenetic analysis, isozyme expression analysis by quantitative real-time PCR; Solanum lycopersicum [Munoz-Bertomeu 2013]
- gene SlXTH3, DNA and amino acid sequence determination and analysis, phylogenetic analysis, isozyme expression analysis by quantitative real-time PCR; Solanum lycopersicum [Munoz-Bertomeu 2013]
- gene SlXTH5, DNA and amino acid sequence determination and analysis, phylogenetic analysis, isozyme expression analysis by quantitative real-time PCR; Solanum lycopersicum [Munoz-Bertomeu 2013]
- gene SlXTH6, DNA and amino acid sequence determination and analysis, phylogenetic analysis, isozyme expression analysis by quantitative real-time PCR; Solanum lycopersicum [Munoz-Bertomeu 2013]
- gene SlXTH7, DNA and amino acid sequence determination and analysis, phylogenetic analysis, isozyme expression analysis by quantitative real-time PCR; Solanum lycopersicum [Munoz-Bertomeu 2013]
- gene SlXTH8, DNA and amino acid sequence determination and analysis, phylogenetic analysis, isozyme expression analysis by quantitative real-time PCR; Solanum lycopersicum [Munoz-Bertomeu 2013]
- gene SlXTH9, DNA and amino acid sequence determination and analysis, phylogenetic analysis, isozyme expression analysis by quantitative real-time PCR; Solanum lycopersicum [Munoz-Bertomeu 2013]
- gene structure, genomic localization and phylogenetic relationship of the XTH gene family; Arabidopsis thaliana [Rose 2002]
- gene tXET-B1, DNA and amino acid sequence determination and analysis, phylogenetic analysis, isozyme expression analysis by quantitative real-time PCR; Solanum lycopersicum [Munoz-Bertomeu 2013]
- gene tXET-B2, DNA and amino acid sequence determination and analysis, phylogenetic analysis, isozyme expression analysis by quantitative real-time PCR; Solanum lycopersicum [Munoz-Bertomeu 2013]
- gene XET02, DNA and amino acid sequence determination and analysis, phylogenetic analysis, isozyme expression analysis by quantitative real-time PCR; Malus domestica [Munoz-Bertomeu 2013]

References:
[Fry 1992] Fry, S.C.; Smith, R.C.; Renwick, K.F.; Martin, D.J.; Hodge, S.K.; Matthews, K.J. Xyloglucan endotransglycosylase, a new wall-loosening enzyme activity from plants (1992), Biochem. J., 282, 821-828.
[Fry 1997] Fry, S.C. Novel "dot-blot" assays for glycosyltransferases and glycosylhydrolases: Optimization for xyloglucan endotransglycosylase (XET) activity (1997), Plant J., 11, 1141-1150.
[Schröder 1998] Schröder, R.; Atkinson, R.G.; Langenkämper, G.; Redgwell, R.J. Biochemical and molecular characterisation of xyloglucan endotransglycosylase from ripe kiwifruit (1998), Planta, 204, 242-251.
[Purugganan 1997] Purugganan, M.M.; Braam, J.; Fry, S.C. The Arabidopsis TCH4 xyloglucan endotransglycosylase. Substrate specificity, pH optimum, and cold tolerance (1997), Plant Physiol., 115, 181-190.
[Sulova 1995] Sulova, Z.; Lednicka, M.; Farkas, V. A colorimetric assay for xyloglucan-endotransglycosylase from germinating seeds (1995), Anal. Biochem., 229, 80-85.
[Johansson 2003] Johansson, P.; Denman, S.; Brumer, H.; Kallas, A.M.; Henriksson, H.; Bergfors, T.; Teeri, T.T.; Jones, T.A. Crystallization and preliminary x-ray analysis of a xyloglucan endotransglycosylase from Populus tremula * tremuloides (2003), Acta Crystallogr. Sect. D, 59, 535-537.
[Steele 2000] Steele, N.M.; Fry, S.C. Differences in catalytic properties between native isoenzymes of xyloglucan endotransglycosylase (XET) (2000), Phytochemistry, 54, 667-680.
[Steele 1999] Steele, N.M.; Fry, S.C. Purification of xyloglucan endotransglycosylases (XETs): A generally applicable and simple method based on reversible formation of an enzyme-substrate complex (1999), Biochem. J., 340, 207-211.
[Steele 2001] Steele, N.M.; Sulova, Z.; Campbell, P.; Braam, J.; Farkas, V.; Fry, S.C. Ten isoenzymes of xyloglucan endotransglycosylase from plant cell walls select and cleave the donor substrate stochastically (2001), Biochem. J., 355, 671-679.
[Campbell 1999] Campbell, P.; Braam, J. In vitro activities of four xyloglucan endotransglycosylases from Arabidopsis (1999), Plant J., 18, 371-382.
[Rose 2002] Rose, J.K.C.; Braam, J.; Fry, S.C.; Nishitani, K. The XTH family of enzymes involved in xyloglucan endotransglucosylation and endohydrolysis: Current perspectives and a new unifying nomenclature (2002), Plant Cell Physiol., 43, 1421-1435.
[Henriksson 2003] Henriksson, H.; Denman, S.E.; Campuzano, I.D.; Ademark, P.; Master, E.R.; Teeri, T.T.; Brumer, H. N-linked glycosylation of native and recombinant cauliflower xyloglucan endotransglycosylase 16A (2003), Biochem. J., 375, 61-73.
[Kallas 2005] Kallas, A.M.; Piens, K.; Denman, S.E.; Henriksson, H.; Faldt, J.; Johansson, P.; Brumer, H.; Teeri, T.T. Enzymatic properties of native and deglycosylated hybrid aspen (Populus tremulaxtremuloides) xyloglucan endotransglycosylase 16A expressed in Pichia pastoris (2005), Biochem. J., 390, 105-113.
[Johansson 2004] Johansson, P.; Brumer, H.3rd.; Baumann, M.J.; Kallas, A.M.; Henriksson, H.; Denman, S.E.; Teeri, T.T.; Jones, T.A. Crystal structures of a poplar xyloglucan endotransglycosylase reveal details of transglycosylation acceptor binding (2004), Plant Cell, 16, 874-886.
[Yokoyama 2004] Yokoyama, R.; Rose, J.K.; Nishitani, K. A surprising diversity and abundance of xyloglucan endotransglucosylase/hydrolases in rice. Classification and expression analysis (2004), Plant Physiol., 134, 1088-1099.
[Sulova 2003b] Sulova, Z.; Baran, R.; Farkas, V. Divergent modes of action on xyloglucan of two isoenzymes of xyloglucan endo-transglycosylase from Tropaeolum majus (2003), Plant Physiol. Biochem., 41, 431-437.
[Farkas 2005] Farkas, V.; Ait-Mohand, F.; Stratilova, E. Sensitive detection of transglycosylating activity of xyloglucan endotransglycosylase/hydrolase (XTH) after isoelectric focusing in polyacrylamide gels (2005), Plant Physiol. Biochem., 43, 431-435.
[Takeda 2004] Takeda, T.; Fry, S.C. Control of xyloglucan endotransglucosylase activity by salts and anionic polymers (2004), Planta, 219, 722-732.
[Saladie 2006] Saladie, M.; Rose, J.K.; Cosgrove, D.J.; Catala, C. Characterization of a new xyloglucan endotransglucosylase/hydrolase (XTH) from ripening tomato fruit and implications for the diverse modes of enzymic action (2006), Plant J., 47, 282-295.
[Bollok 2005] Bollok, M.; Henriksson, H.; Kallas, A.; Jahic, M.; Teeri, T.T.; Enfors, S.O. Production of poplar xyloglucan endotransglycosylase using the methylotrophic yeast Pichia pastoris (2005), Appl. Biochem. Biotechnol., 126, 61-77.
[Saura-Valls 2006] Saura-Valls, M.; Faure, R.; Ragas, S.; Piens, K.; Brumer, H.; Teeri, T.T.; Cottaz, S.; Driguez, H.; Planas, A. Kinetic analysis using low-molecular mass xyloglucan oligosaccharides defines the catalytic mechanism of a Populus xyloglucan endotransglycosylase (2006), Biochem. J., 395, 99-106.
[Gustavsson 2005] Gustavsson, M.T.; Persson, P.V.; Iversen, T.; Martinelle, M.; Hult, K.; Teeri, T.T.; Brumer, H. Modification of cellulose fiber surfaces by use of a lipase and a xyloglucan endotransglycosylase (2005), Biomacromolecules, 6, 196-203.
[Cho 2006] Cho, S.K.; Kim, J.E.; Park, J.A.; Eom, T.J.; Kim, W.T. Constitutive expression of abiotic stress-inducible hot pepper CaXTH3, which encodes a xyloglucan endotransglucosylase/hydrolase homolog, improves drought and salt tolerance in transgenic Arabidopsis plants (2006), FEBS Lett., 580, 3136-3144.
[Hrmova 2007] Hrmova, M.; Farkas, V.; Lahnstein, J.; Fincher, G.B. A Barley xyloglucan xyloglucosyl transferase covalently links xyloglucan, cellulosic substrates, and (1,3;1,4)-beta-D-glucans (2007), J. Biol. Chem., 282, 12951-12962.
[Toikkanen 2007] Toikkanen, J.H.; Niku-Paavola, M.L.; Bailey, M.; Immanen, J.; Rintala, E.; Elomaa, P.; Helariutta, Y.; Teeri, T.H.; Fagerstroem, R. Expression of xyloglucan endotransglycosylases of Gerbera hybrida and Betula pendula in Pichia pastoris (2007), J. Biotechnol., 130, 161-170.
[Jimenez 2006] Jimenez, T.; Martin, I.; Labrador, E.; Dopico, B. The immunolocation of a xyloglucan endotransglucosylase/hydrolase specific to elongating tissues in Cicer arietinum suggests a role in the elongation of vascular cells (2006), J. Exp. Bot., 57, 3979-3988.
[Shin 2006] Shin, Y.K.; Yum, H.; Kim, E.S.; Cho, H.; Gothandam, K.M.; Hyun, J.; Chung, Y.Y. BcXTH1, a Brassica campestris homologue of Arabidopsis XTH9, is associated with cell expansion (2006), Planta, 224, 32-41.
[Piens 2007] Piens, K.; Henriksson, A.M.; Gullfot, F.; Lopez, M.; Faure, R.; Ibatullin, F.M.; Teeri, T.T.; Driguez, H.; Brumer, H. Glycosynthase activity of hybrid aspen xyloglucan endo-transglycosylase PttXET16-34 nucleophile mutants (2007), Org. Biomol. Chem., 5, 3971-3978.
[Feng 2008] Feng, H.; Zhong, Y.; Xie, H.; Chen, J.; Li, J.; Lu, W. Differential expression and regulation of longan XET genes in relation to fruit growth (2008), Plant Sci., 174, 32-37.
[Takeda 2008] Takeda, T.; Miller, J.G.; Fry, S.C. Anionic derivatives of xyloglucan function as acceptor but not donor substrates for xyloglucan endotransglucosylase activity (2008), Planta, 227, 893-905.
[Mark 2008] Mark, P.; Baumann, M.J.; Ekloef, J.M.; Gullfot, F.; Michel, G.; Kallas, A.M.; Teeri, T.T.; Brumer, H.; Czjzek, M. Analysis of nasturtium TmNXG1 complexes by crystallography and molecular dynamics provides detailed insight into substrate recognition by family GH16 xyloglucan endo-transglycosylases and endo-hydrolases (2008), Proteins, 75, 820-836.
[Vaaje-Kolstad 2010a] Vaaje-Kolstad, G.; Farkas, V.; Fincher, G.B.; Hrmova, M. Barley xyloglucan xyloglucosyl transferases bind xyloglucan-derived oligosaccharides in their acceptor-binding regions in multiple conformational states (2010), Arch. Biochem. Biophys., 496, 61-68.
[Hrmova 2009] Hrmova, M.; Farkas, V.; Harvey, A.J.; Lahnstein, J.; Wischmann, B.; Kaewthai, N.; Ezcurra, I.; Teeri, T.T.; Fincher, G.B. Substrate specificity and catalytic mechanism of a xyloglucan xyloglucosyl transferase HvXET6 from barley (Hordeum vulgare L.) (2009), FEBS J., 276, 437-456.
[Maris 2009] Maris, A.; Suslov, D.; Fry, S.C.; Verbelen, J.P.; Vissenberg, K. Enzymic characterization of two recombinant xyloglucan endotransglucosylase/hydrolase (XTH) proteins of Arabidopsis and their effect on root growth and cell wall extension (2009), J. Exp. Bot., 60, 3959-3972.
[Stratilova 2010] Stratilova, E.; Ait-Mohand, F.; Rehulka, P.; Garajova, S.; Flodrova, D.; Rehulkova, H.; Farkas, V. Xyloglucan endotransglycosylases (XETs) from germinating nasturtium (Tropaeolum majus) seeds: Isolation and characterization of the major form (2010), Plant Physiol. Biochem., 48, 207-215.
[Atkinson 2009] Atkinson, R.; Johnston, S.; Yauk, Y.; Sharma, N.; Schroeder, R. Analysis of xyloglucan endotransglucosylase/hydrolase (XTH) gene families in kiwifruit and apple (2009), Postharvest Biol. Technol., 51, 149-157.
[Maris 2011] Maris, A.; Kaewthai, N.; Ekloef, J.M.; Miller, J.G.; Brumer, H.; Fry, S.C.; Verbelen, J.P.; Vissenberg, K. Differences in enzymic properties of five recombinant xyloglucan endotransglucosylase/hydrolase (XTH) proteins of Arabidopsis thaliana (2011), J. Exp. Bot., 62, 261-271.
[Harada 2011] Harada, T.; Torii, Y.; Morita, S.; Onodera, R.; Hara, Y.; Yokoyama, R.; Nishitani, K.; Satoh, S. Cloning, characterization, and expression of xyloglucan endotransglucosylase/hydrolase and expansin genes associated with petal growth and development during carnation flower opening (2011), J. Exp. Bot., 62, 815-823.
[Vaaje-Kolstad 2010b] Vaaje-Kolstad, G.; Farkas, V.; Hrmova, M.; Fincher, G.B. Xyloglucan xyloglucosyl transferases from barley (Hordeum vulgare L.) bind oligomeric and polymeric xyloglucan molecules in their acceptor binding sites (2010), Biochim. Biophys. Acta, 1800, 674-684.
[Xu 2010] Xu, Q.; Ye, X.; Li, L.Y.; Cheng, Z.M.; Guo, H. Structural basis for the action of xyloglucan endotransglycosylases/hydrolases: insights from homology modeling (2010), Interdiscip. Sci., 2, 133-139.
[Miedes 2011] Miedes, E.; Zarra, I.; Hoson, T.; Herbers, K.; Sonnewald, U.; Lorences, E.P. Xyloglucan endotransglucosylase and cell wall extensibility (2011), J. Plant Physiol., 168, 196-203.
[Zhu 2013] Zhu, Q.; Zhang, Z.; Rao, J.; Huber, D.; Lv, J.; Hou, Y.; Song, K. Identification of xyloglucan endotransglucosylase/hydrolase genes (XTHs) and their expression in persimmon fruit as influenced by 1-methylcyclopropene and gibberellic acid during storage at ambient temperature (2013), Food Chem., 138, 471-477.
[Miedes 2013] Miedes, E.; Suslov, D.; Vandenbussche, F.; Kenobi, K.; Ivakov, A.; Van Der Straeten, D.; Lorences, E.P.; Mellerowicz, E.J.; Verbelen, J.P.; Vissenberg, K. Xyloglucan endotransglucosylase/hydrolase (XTH) overexpression affects growth and cell wall mechanics in etiolated Arabidopsis hypocotyls (2013), J. Exp. Bot., 64, 2481-2497.
[Munoz-Bertomeu 2013] Munoz-Bertomeu, J.; Miedes, E.; Lorences, E.P. Expression of xyloglucan endotransglucosylase/hydrolase (XTH) genes and XET activity in ethylene treated apple and tomato fruits (2013), J. Plant Physiol., 170, 1194-1201.
[Simmons 2015] Simmons, T.; Mohler, K.; Holland, C.; Goubet, F.; Frankova¡, L.; Houston, D.; Hudson, A.; Meulewaeter, F.; Fry, S. Hetero-trans-beta-glucanase, an enzyme unique to Equisetum plants, functionalizes cellulose (2015), Plant J., 83, 753-769.
[Dogra 2016] Dogra, V.; Sharma, R.; Yelam, S. Xyloglucan endo-transglycosylase/hydrolase (XET/H) gene is expressed during the seed germination in Podophyllum hexandrum: a high altitude Himalayan plant (2016), Planta, 244, 205-215.
[Han 2015a] Han, Y.; Zhu, Q.; Zhang, Z.; Meng, K.; Hou, Y.; Ban, Q.; Suo, J.; Rao, J. Analysis of xyloglucan endotransglycosylase/hydrolase (XTH) genes and diverse roles of isoenzymes during persimmon fruit development and postharvest softening (2015), PLoS ONE, 10, e0123668.
[Valenzuela 2014] Valenzuela, C.; Ramos, P.; Carrasco, C.; Moya-Leon, M.; Herrera, R. Cloning and characterization of a xyloglucan endo-transglycosylase/hydrolase gene expressed in response to inclination in radiata pine seedlings (2014), Tree Genet. Genomes, 10, 1305-1315.
[Han 2016a] Han, Y.; Ban, Q.; Hou, Y.; Meng, K.; Suo, J.; Rao, J. Isolation and characterization of two persimmon xyloglucan endotransglycosylase/hydrolase (XTH) genes that have divergent functions in cell wall modification and fruit postharvest softening (2016), Front. Plant Sci., 7, 624 .
[Han 2015b] Han, Y.; Zhu, Q.; Zhang, Z.; Meng, K.; Hou, Y.; Ban, Q.; Suo, J.; Rao, J. Analysis of xyloglucan endotransglycosylase/hydrolase (XTH) genes and diverse roles of isoenzymes during persimmon fruit development and postharvest softening (2015), PLoS ONE, 10, e0123668 .
[Li 2019] Li, Q.; Li, H.; Yin, C.; Wang, X.; Jiang, Q.; Zhang, R.; Ge, F.; Chen, Y.; Yang, L. Genome-wide identification and characterization of xyloglucan endotransglycosylase/hydrolase in ananas comosus during development (2019), Genes (Basel), 10, 537 .
[Jiang 2020] Jiang, Y.; Li, Y.; Lu, C.; Tang, Y.; Jiang, X.; Gai, Y. Isolation and characterization of Populus xyloglucan endotransglycosylase/hydrolase (XTH) involved in osmotic stress responses (2020), Int. J. Biol. Macromol., 155, 1277-1287 .
[Morales-Quintana 2020] Morales-Quintana, L.; Beltran, D.; Mendez-Yanez, A.; Valenzuela-Riffo, F.; Herrera, R.; Moya-Leon, M.A. Characterization of FcXTH2, a novel xyloglucan endotransglycosylase/hydrolase enzyme of chilean strawberry with hydrolase activity (2020), Int. J. Mol. Sci., 21, 3380 .
[Fu 2019] Fu, M.M.; Liu, C.; Wu, F. Genome-wide identification, characterization and expression analysis of xyloglucan endotransglucosylase/hydrolase genes family in barley (Hordeum vulgare) (2019), Molecules, 24, 1935 .
[Witasari 2019] Witasari, L.D.; Huang, F.C.; Hoffmann, T.; Rozhon, W.; Fry, S.C.; Schwab, W. Higher expression of the strawberry xyloglucan endotransglucosylase/hydrolase genes FvXTH9 and FvXTH6 accelerates fruit ripening (2019), Plant J., 100, 1237-1253 .
[Morales-Quintana 2019] Morales-Quintana, L.; Carrasco-Orellana, C.; Beltran, D.; Moya-Leon, M.A.; Herrera, R. Molecular insights of a xyloglucan endo-transglycosylase/hydrolase of radiata pine (PrXTH1) expressed in response to inclination kinetics and computational study (2019), Plant Physiol. Biochem., 136, 155-161 .